An enzyme class
Reactions measured:
- S-Adenosyl-L-methionine + Xanthosine <-> S-Adenosyl-L-homocysteine + 7-Methylxanthosine

EC 2.1.1.158, 7-methylxanthosine synthase (SABIO-RK enzyme)
Other names: S-adenosyl-L-methionine:xanthosine N7-methyltransferase; xanthosine methyltransferase; XMT; xanthosine:S-adenosyl-L-methionine methyltransferase; CtCS1; CmXRS1; CaXMT1; S-adenosyl-L-methionine:xanthosine 7-N-methyltransferase
Class: Transferases > Transferring one-carbon groups > Methyltransferases